Reactions of EC class 3.1.21 outside named pathways (BKMS-react)

1. double stranded DNA + H2O = 5'-phosphooligonucleotide
   enzyme: deoxyribonuclease I (EC 3.1.21.1)
   note: natural substrates, generic, polymer, nucleotide
   ids: MetaCyc 3.1.21.1-RXN
2. ssDNA with an apurinic/apyrimidinic site + H2O = 5'-phosphooligonucleotide
   enzyme: deoxyribonuclease IV (EC 3.1.21.2)
   note: natural substrates, generic, polymer, nucleotide
   ids: MetaCyc 3.1.21.2-RXN
3. ATP + double stranded DNA + H2O = double stranded DNA with 5'-terminal phosphate + ADP + phosphate
   enzyme: type I site-specific deoxyribonuclease (EC 3.1.21.3)
   note: natural substrates, nucleotide, protein
   ids: MetaCyc 3.1.21.3-RXN
4. double stranded DNA + H2O = double stranded DNA with 5'-terminal phosphate
   enzyme: type II site-specific deoxyribonuclease (EC 3.1.21.4); type III site-specific deoxyribonuclease (EC 3.1.21.5)
   note: natural substrates, nucleotide, protein
   ids: MetaCyc 3.1.21.4-RXN,3.1.21.5-RXN
5. double stranded DNA containing the motif CC + H2O = double stranded DNA containing a nicked CC motif + H+
   enzyme: CC-preferring endodeoxyribonuclease (EC 3.1.21.6)
   note: natural substrates, generic, nucleotide
   ids: MetaCyc 3.1.21.6-RXN
6. DNA containing an apurinic/apyrimidinic site + H2O = 2'-deoxyribonucleoside 5'-monophosphate + H+
   enzyme: deoxyribonuclease V (EC 3.1.21.7)
   note: natural substrates, generic, nucleotide
   ids: MetaCyc 3.1.21.7-RXN
7. DNA combined with exogenous DNA to form a recombinational junction + H2O = resolution of recombinational junction formation of two intact strands
   enzyme: crossover junction endodeoxyribonuclease (EC 3.1.21.10)
   note: natural substrates, generic, nucleotide
   ids: MetaCyc 3.1.22.4-RXN
8. DNA containing deoxycytosine + H2O = cleaved DNA
   enzyme: T4 deoxyribonuclease II (EC 3.1.21.8)
   note: natural substrates, generic, nucleotide
   ids: MetaCyc RXN-15316
9. DNA containing deoxycytosine + H2O = 3'-phospho-[DNA] + 5'-deoxycytosine-[DNA]
   enzyme: T4 deoxyribonuclease IV (EC 3.1.21.9)
   note: natural substrates, generic, nucleotide
   ids: MetaCyc RXN-15317
10. DNA containing an apurinic/apyrimidinic site + H2O = 5'-deoxyribose-5-phosphate-[DNA] + [DNA]-3'-hydroxyl + H+
   enzyme:  (EC 3.1.21)
   note: Represents the reaction catalysed by Class II apurinic/apyrimidinic (AP) endonucleases which incise duplex DNA 5' to AP sites via hydrolysis to yield nicked DNA with free 3'-hydroxyl and 5'-deoxyribose-5-phosphate ends; natural substrates, generic, nucleotide
   ids: MetaCyc RXN-20410
11. alpha-deoxyadenosine in DNA + H2O = 5'-alpha-deoxyadenosine-5-phosphate-[DNA] + [DNA]-3'-hydroxyl
   enzyme:  (EC 3.1.21)
   note: natural substrates, nucleotide
   ids: MetaCyc RXN-21308
12. deoxyinosine in DNA + H2O = deoxyinosine-[DNA]-3'-hydroxyl + 5'-phospho-[DNA] + H+
   enzyme: deoxyribonuclease V (EC 3.1.21.7)
   note: natural substrates, nucleotide
   ids: MetaCyc RXN-21350
13. DNA containing a recognition site + H2O = DNA cleaved at recognition site
   enzyme:  (EC 3.1.21)
   note: natural substrates, generic, nucleotide
   ids: MetaCyc RXN0-2942
14. single-stranded DNA + H2O = 5'-phosphooligonucleotides
   enzyme: deoxyribonuclease IV (EC 3.1.21.2)
   note: natural substrates, generic, nucleotide
   ids: BRENDA BS93073
15. ssDNA + H2O = 5'-phosphodinucleotide + 5'-phosphooligonucleotide
   enzyme: deoxyribonuclease I (EC 3.1.21.1)
   note: natural substrates, generic, nucleotide
   ids: BRENDA BS364416
16. DNA + H2O = 5'-phosphodinucleotide + 5'-phosphooligonucleotide
   enzyme: deoxyribonuclease I (EC 3.1.21.1)
   note: natural substrates, generic, nucleotide
   ids: BRENDA BS364418
17. dsDNA + H2O = 5'-phosphodinucleotide + 5'-phosphooligonucleotide
   enzyme: deoxyribonuclease I (EC 3.1.21.1)
   note: natural substrates, generic, nucleotide
   ids: BRENDA BS364414
18. DNA + H2O = hydrolyzed DNA
   enzyme: crossover junction endodeoxyribonuclease (EC 3.1.21.10)
   note: natural substrates, generic, nucleotide
   ids: BRENDA BS93096
19. DNA + H2O = specific double-stranded DNA fragments with terminal 5'-phosphate
   enzyme: type III site-specific deoxyribonuclease (EC 3.1.21.5)
   note: natural substrates, generic, nucleotide, protein
   ids: BRENDA BS93081
20. double-stranded DNA + H2O = double-stranded DNA fragments with terminal 5'-phosphates
   enzyme: type II site-specific deoxyribonuclease (EC 3.1.21.4)
   note: natural substrates, generic, nucleotide, protein
   ids: BRENDA BS429242
21. DNA + H2O = double-stranded DNA fragments with terminal 5'-phosphates
   enzyme: type II site-specific deoxyribonuclease (EC 3.1.21.4)
   note: natural substrates, generic, nucleotide, protein
   ids: BRENDA BS93076
22. double-stranded plasmid DNA + H2O = nicked circular DNA + linearized DNA
   enzyme: deoxyribonuclease V (EC 3.1.21.7)
   note: natural substrates, generic, nucleotide
   ids: BRENDA BS189626
23. single-stranded circular DNA + H2O = linearized single-stranded DNA
   enzyme: deoxyribonuclease V (EC 3.1.21.7)
   note: natural substrates, generic, nucleotide
   ids: BRENDA BS189627
24. double-stranded alkylated DNA + H2O = 5'-phosphooligonucleotides
   enzyme: deoxyribonuclease IV (EC 3.1.21.2)
   note: natural substrates, generic, nucleotide
   ids: BRENDA BS380603
25. double-stranded nativeDNA + H2O = 5'-phosphooligonucleotides
   enzyme: deoxyribonuclease IV (EC 3.1.21.2)
   note: natural substrates, generic, nucleotide, protein
   ids: BRENDA BS380604
26. DNA + H2O = 5'-phosphoryltermini DNA + 3'-hydroxyltermini DNA
   enzyme: deoxyribonuclease V (EC 3.1.21.7)
   note: natural substrates, generic, nucleotide
   ids: BRENDA BS189625
27. duplex DNA + ATP = double-stranded DNA fragments with terminal 5'-phosphate + ADP + phosphate
   enzyme: type I site-specific deoxyribonuclease (EC 3.1.21.3)
   note: natural substrates, generic, nucleotide, protein
   ids: BRENDA BS429250